Organism: Salmonella agona (strain SL483)

Member: Phosphate acyltransferase, gene plsX (SeAg_B1995), UniProt B5F915, EC 2.3.1.274
  a fatty acyl-[ACP] + phosphate = an acyl phosphate + holo-[ACP] [RHEA:42292]
  Location: Cytoplasm
  Evidence for the pathway: by sequence model
Member: Glycerol-3-phosphate acyltransferase, gene plsY (SeAg_B3393), UniProt B5F6A3, EC 2.3.1.15, 2.3.1.n5
  sn-glycerol 3-phosphate + an acyl-CoA = a 1-acyl-sn-glycero-3-phosphate + CoA [RHEA:15325]
  a fatty acyl-[ACP] + sn-glycerol 3-phosphate = a 1-acyl-sn-glycero-3-phosphate + holo-[ACP] [RHEA:42300]
  Location: Cell inner membrane; Multi-pass membrane protein
  Evidence for the pathway: by sequence model

Pathway: phospholipid metabolism (lipid metabolism) in Salmonella agona (strain SL483).
